Candidate Homo sapiens genes, from OCR of the figure and alias matching: TRIM24, UBR5, GAB1, SH2B2, SH2B1, MDM2, SOCS3, RYBP, HGF, KDR, CREBBP, SP3, JAK2, GAB2, PPP2CA, SOCS5, CD44, PIK3R1, MAK, GRB2, LPP, EXT2, LATS1, CDH1, RHEB

Caption: a–c Representative schematics highlighting molecular components of p53 (a), K-Ras (b), and Stat3 (c) pathways that were targeted for insertional mutagenesis in Trp53R270H, K-RasG12D, and Stat3C cohort tumors, respectively. gCIS encoded proteins identified on each background are highlighted in red.
Paper: Single allele loss-of-function mutations select and sculpt conditional cooperative networks in breast cancer. Nathan F. Schachter, et al. Nat Commun. 2021;12:5238. PMC8413298, F9
Pathway figure: Many gCIS function on the same pathway as the oncogenic driver responsible for tumor initiation
